MNXR121046: unspecific monooxygenase

Reaction: hydroxyacetone + a reduced flavin + O2 = methylglyoxal + an oxidized flavin + 2 H2O
Not balanced or not checked.
Compounds:
- hydroxyacetone (MNXM1744; chebi:27957), C3H6O2, charge 0, SMILES CC(=O)CO
- a reduced flavin (MNXM728238; chebi:62787), C12H11N4O2*, charge 0, SMILES [*]N1C2=CC(C)=C(C)C=C2NC2=C1NC(=O)NC2=O
- O2 (MNXM735438; chebi:15379), O2, charge 0, SMILES O=O
- methylglyoxal (MNXM310; chebi:17158), C3H4O2, charge 0, SMILES CC(=O)C=O
- an oxidized flavin (MNXM729100; chebi:60531), C12H8N4O2*, charge -1, SMILES [*]N1C2=CC(C)=C(C)C=C2N=C2C(=O)[N-]C(=O)N=C21
- H2O (WATER; mnx:WATER), H2O, charge 0, SMILES [H]O[H]
EC numbers: 1.14.14.1 (unspecific monooxygenase)

The same reaction in each source database:
- MetaCyc RXN-17627: hydroxyacetone + dioxygen + a reduced [NADPH-hemoprotein reductase] => methylglyoxal + 2 H2O + an oxidized [NADPH-hemoprotein reductase]
